Regulon: SAG1910 regulon
Species: Streptococcus agalactiae 2603V/R
Database: RegPrecise 3
Biological process: unknown
Regulator family: MarR
Regulator locus tag: SAG1910
Regulog: SAG1910 - Streptococcaceae
Regulator type: Transcription factor
Regulation mode: repressor
Size: 3 genes in 3 operons
Method: comparative genomics reconstruction; positions are relative to the first gene's start codon

Regulated operons:
- SAG0731. Site: TGATACTATATAGTGATA at -50 (score 5.4). Genes: SAG0731: Predicted oxidoreductase.
- ytjD. Site: AATTACTACATAGTAATA at -96 (score 5.9). Genes: ytjD (SAG1909): Nitroreductase family protein.
- SAG1910. Site: AATAACTAATTAGTGATA at -48 (score 5.9). Genes: SAG1910: Predicted transcriptional regulator, MarR family.
